L-valine biosynthesis in Methanosphaerula palustris (strain ATCC BAA-1556 / DSM 19958 / E1-9c)

Class: Amino-acid biosynthesis

Sub-pathway: L-valine from pyruvate
Step 2 of 4: Ketol-acid reductoisomerase (NADP(+)), gene ilvC (Mpal_0082), UniProt B8GIC5, EC 1.1.1.86
  (2R)-2,3-dihydroxy-3-methylbutanoate + NADP(+) = (2S)-2-acetolactate + NADPH + H(+) [RHEA:22068]
  (2R,3R)-2,3-dihydroxy-3-methylpentanoate + NADP(+) = (S)-2-ethyl-2-hydroxy-3-oxobutanoate + NADPH + H(+) [RHEA:13493]
  Cofactors: Mg(2+)
  Function: Involved in the biosynthesis of branched-chain amino acids (BCAA). Catalyzes an alkyl-migration followed by a ketol-acid reduction of (S)-2-acetolactate (S2AL) to yield (R)-2,3-dihydroxy-isovalerate. In the isomerase reaction, S2AL is rearranged via a Mg-dependent methyl migration to produce 3-hydroxy-3-methyl-2-ketobutyrate (HMKB). In the reductase reaction, this 2-ketoacid undergoes a metal-dependent reduction by NADPH to yield (R)-2,3-dihydroxy-isovalerate.
  Evidence for the pathway: by sequence model
